Relations of Homo sapiens LINC01426 in Comparative Toxicogenomics Database, through Pathway Commons

LINC01426 is affected by N,N-diethyl-m-toluamide [PMID 28991164]; fipronil [PMID 28991164]; prothioconazole [PMID 35048155].